L-valine biosynthesis in Geobacillus kaustophilus (strain HTA426)

Class: Amino-acid biosynthesis

Sub-pathway: L-valine from pyruvate
Step 2 of 4: Ketol-acid reductoisomerase (NADP(+)), gene ilvC (GK2659), UniProt Q5KWJ2, EC 1.1.1.86
  (2R)-2,3-dihydroxy-3-methylbutanoate + NADP(+) = (2S)-2-acetolactate + NADPH + H(+) [RHEA:22068]
  (2R,3R)-2,3-dihydroxy-3-methylpentanoate + NADP(+) = (S)-2-ethyl-2-hydroxy-3-oxobutanoate + NADPH + H(+) [RHEA:13493]
  Cofactors: Mg(2+)
  Function: Involved in the biosynthesis of branched-chain amino acids (BCAA). Catalyzes an alkyl-migration followed by a ketol-acid reduction of (S)-2-acetolactate (S2AL) to yield (R)-2,3-dihydroxy-isovalerate. In the isomerase reaction, S2AL is rearranged via a Mg-dependent methyl migration to produce 3-hydroxy-3-methyl-2-ketobutyrate (HMKB). In the reductase reaction, this 2-ketoacid undergoes a metal-dependent reduction by NADPH to yield (R)-2,3-dihydroxy-isovalerate.
  Evidence for the pathway: by sequence model
Step 3 of 4: Dihydroxy-acid dehydratase, gene ilvD (GK2046), UniProt Q5KYA5, EC 4.2.1.9
  (2R)-2,3-dihydroxy-3-methylbutanoate => 3-methyl-2-oxobutanoate + H2O [RHEA:24809]
  (2R,3R)-2,3-dihydroxy-3-methylpentanoate => (S)-3-methyl-2-oxopentanoate + H2O [RHEA:27694]
  Cofactors: [2Fe-2S] cluster, Mg(2+)
  Function: Functions in the biosynthesis of branched-chain amino acids. Catalyzes the dehydration of (2R,3R)-2,3-dihydroxy-3-methylpentanoate (2,3-dihydroxy-3-methylvalerate) into 2-oxo-3-methylpentanoate (2-oxo-3-methylvalerate) and of (2R)-2,3-dihydroxy-3-methylbutanoate (2,3-dihydroxyisovalerate) into 2-oxo-3-methylbutanoate (2-oxoisovalerate), the penultimate precursor to L-isoleucine and L-valine, respectively.
  Evidence for the pathway: by sequence model
